Pathway figure: Bulk cell density and Wnt/TGFbeta signalling regulate mesendodermal patterning of human pluripotent stem cells
Paper: Bulk cell density and Wnt/TGFbeta signalling regulate mesendodermal patterning of human pluripotent stem cells. Henning Kempf, et al. Nat Commun. 2016;7:13602. PMC5155150, Figure 6
Possible Homo sapiens genes, matched automatically to the figure's text: LEFTY1, BMP4, CER1, SFRP1, DKK1

Caption: The four cornerstone conditions investigated in this study result in distinct progression of the hPSCs during exit of pluripotency. Depending on the level of CHIR (WNT pathway) stimulation and the BCD, primitive streak-like patterning along the anteroposterior axis occurs that ultimately determine cell fate into prospective definitive endoderm, cardiac mesoderm and PSM. WNT (CHIR) and BMP signalling act as main driver of PS progression over time, while cell-borne factors (LEFTY1 and CER1) antagonize the progression of the streak formation depending on the BCDs.
